Organism: Homo sapiens
Source: miRTarBase
Content: experimentally tested microRNA to target interactions; genes are those of the organism named

Weak evidence from HITS-CLIP, PMID 19536157 (2):
- AHCY (adenosylhomocysteinase)
- MC2R (melanocortin 2 receptor)

Weak evidence from HITS-CLIP, PMID 21572407 (1):
ACTR5

Weak evidence from HITS-CLIP, PMID 23824327 (4):
AADAC, PRKX, ST8SIA4, ZDHHC22

Weak evidence from HITS-CLIP, PMID 27418678 (2):
POU2F1 ZFHX3

Weak evidence from PAR-CLIP, HITS-CLIP, PMID 21572407 (1):
- KPNA3 (karyopherin subunit alpha 3)

Weak evidence from PAR-CLIP, PMID 20371350 (3):
- PANK3 (pantothenate kinase 3)
- PGGT1B (protein geranylgeranyltransferase type I subunit beta)
- RNF11 (ring finger protein 11)

Weak evidence from PAR-CLIP, PMID 21572407 (2):
- ANKS1A (ankyrin repeat and sterile alpha motif domain containing 1A)
- GOLIM4 (golgi integral membrane protein 4)

Weak evidence from PAR-CLIP, PMID 22012620 (3):
CAPN1, CRIM1, YIPF4

Weak evidence from PAR-CLIP, PMID 22100165 (2):
SLC36A4, CDH7

Weak evidence from PAR-CLIP, PMID 22291592 (1):
- SH3BGRL (SH3 domain binding glutamate rich protein like)

Weak evidence from PAR-CLIP, PMID 23446348 (4):
- GPBP1L1 (GC-rich promoter binding protein 1 like 1)
- SERTAD3 (SERTA domain containing 3)
- H3C4 (H3 clustered histone 4)
- EN2 (engrailed homeobox 2)

Weak evidence from PAR-CLIP, PMID 23592263 (7):
- FIGN (fidgetin, microtubule severing factor)
- MDFIC (MyoD family inhibitor domain containing)
- POLR2D (RNA polymerase II subunit D)
- RAB14 (RAB14, member RAS oncogene family)
- RAB31 (RAB31, member RAS oncogene family)
- SMIM13 (small integral membrane protein 13)
- USP6NL (USP6 N-terminal like)

Weak evidence from PAR-CLIP, PMID 24398324 (3):
- FZD6 (frizzled class receptor 6)
- RMND5A (required for meiotic nuclear division 5 homolog A)
- ZNF460 (zinc finger protein 460)

Weak evidence from PAR-CLIP, PMID 26701625 (2):
- IFNLR1 (interferon lambda receptor 1)
- TMEM263 (transmembrane protein 263)

Weak evidence from PAR-CLIP, PMID 27292025 (1):
- ATP8B2 (ATPase phospholipid transporting 8B2)

microRNA: hsa-miR-487a-5p
